DUMP biosynthesis in Escherichia coli (strain 55989 / EAEC)

Class: Pyrimidine metabolism

Sub-pathway: dUMP from dCTP (dUTP route)
Step 1 of 2: dCTP deaminase, gene dcd (EC55989_2321), UniProt B7L9T9, EC 3.5.4.13
  dCTP + H2O + H(+) = dUTP + NH4(+) [RHEA:22680]
  Function: Catalyzes the deamination of dCTP to dUTP.
  Evidence for the pathway: by sequence model
Step 2 of 2: Deoxyuridine 5'-triphosphate nucleotidohydrolase, gene dut (EC55989_4105), UniProt B7L763, EC 3.6.1.23
  dUTP + H2O = dUMP + diphosphate + H(+) [RHEA:10248]
  Cofactors: Mg(2+)
  Evidence for the pathway: by sequence model
